superpathway of gibberellin biosynthesis

Organisms with evidence: Oryza sativa, Physcomitrium patens, Zea mays, Arabidopsis thaliana, Cucurbita maxima, Fusarium fujikuroi, Lathyrus oleraceus, Oryza sativa Japonica Group, Triticum aestivum, Spinacia oleracea, Phaseolus coccineus
Source: MetaCyc
The source copy stores no step order; order and directions below are inferred from shared metabolites.

Identifier: PWY-5052
Pathway class: Gibberellin and Gibberellin Precursor Biosynthesis
Sub-pathways: gibberellin biosynthesis I (non C-3, non C-13 hydroxylation); gibberellin biosynthesis III (early C-13 hydroxylation); gibberellin biosynthesis II (early C-3 hydroxylation)
Linked pathways: gibberellin A12 -> superpathway of gibberellin GA12 biosynthesis
Expected taxonomic range: Fusarium; Rhizobium phaseoli; Azospirillum brasilense; Azospirillum lipoferum; Acetobacter; Sphaceloma; Phaeosphaeria; Streptophytina

Steps:
1. geranylgeranyl diphosphate => (-)-ent-copalyl diphosphate (EC 5.5.1.13; 5.5.1.13-RXN)
   enzyme: ent-copalyl diphosphate synthase [Oryza sativa], encoded by CPS1 (Os02g0278700), Cyc2 (Os02g0571100)
   enzyme: ent-kaurene synthase [Physcomitrella patens], encoded by CPS/KS (Pp1s130_5V6.1)
   enzyme: ent-copalyl diphosphate synthase [Zea mays], encoded by AN2 (ZEAMMB73_Zm00001d029648)
   enzyme: ent-copalyl diphosphate synthase [Arabidopsis thaliana], encoded by CPS (At4g02780); located in chloroplast
2. (-)-ent-copalyl diphosphate => diphosphate + ent-kaurene (EC 4.2.3.19; 4.2.3.19-RXN)
   enzyme: ent-kaurene synthase [Zea mays], encoded by TPS1 (GRMZM2G049538)
   enzyme: ent-kaurene synthase, gene not recorded (protein ent-kaurene synthase B)
   enzyme: ent-kaurene synthase [Arabidopsis thaliana], encoded by KS1 (At1g79460); located in chloroplast
   enzyme: ent-kaurene synthase [Cucurbita maxima], encoded by KSB
3. ent-kaurene + oxygen + a reduced [NADPH-hemoprotein reductase] => ent-kaurenol + H2O + an oxidized [NADPH-hemoprotein reductase] (EC 1.14.13.78; 1.14.13.78-RXN)
   enzyme: ent-kaur-16-ene,NADPH:oxygen oxidoreductase (hydroxylating) [Gibberella fujikuroi], encoded by CYP503 (O94142)
   enzyme: ent-kaur-16-ene oxidase [Pisum sativum], encoded by CYP701A10 (Q6XAF4)
4. ent-kaurenol + a reduced [NADPH-hemoprotein reductase] + oxygen => ent-kaurenal + an oxidized [NADPH-hemoprotein reductase] + 2 H2O (EC 1.14.13.78; RXN-5242)
   enzyme: ent-kaur-16-en-19-ol oxidase [Pisum sativum], encoded by CYP701A10 (Q6XAF4)
   enzyme: ent-kaur-16-en-19-ol,NADPH:oxygen oxidoreductase (hydroxylating) [Gibberella fujikuroi], encoded by CYP503 (O94142)
5. ent-kaurenal + a reduced [NADPH-hemoprotein reductase] + oxygen => ent-kaur-16-en-19-oate + an oxidized [NADPH-hemoprotein reductase] + H2O + H+ (EC 1.14.13.78; RXN-7580)
   enzyme: ent-kaur-16-en-19-al oxidase [Pisum sativum], encoded by CYP701A10 (Q6XAF4)
   enzyme: ent-kaur-16-en-19-al,NADPH:oxygen oxidoreductase (hydroxylating) [Gibberella fujikuroi], encoded by CYP503 (O94142)
6. ent-kaur-16-en-19-oate + oxygen + a reduced [NADPH-hemoprotein reductase] => ent-7α-hydroxykaur-16-en-19-oate + H2O + an oxidized [NADPH-hemoprotein reductase] (EC 1.14.13.79; 1.14.13.79-RXN)
   enzyme: ent-kaurenoate monooxygenase [Gibberella fujikuroi], encoded by P450-1 (O74292)
   enzyme: ent-kaurenoate monooxygenase [Arabidopsis thaliana], encoded by KAO1 (At1g05160), KAO2 (At2g32440)
   enzyme: ent-kaurenoate monooxygenase [Pisum sativum], encoded by KAO2 (Q84ZW0), KAO1 (Q84ZW1)
7. ent-7α-hydroxykaur-16-en-19-oate + a reduced [NADPH-hemoprotein reductase] + oxygen => gibberellin A12-aldehyde + an oxidized [NADPH-hemoprotein reductase] + 2 H2O (EC 1.14.13.79; RXN1F-160)
   enzyme: ent-7α-hydroxykaur-16-en-19-oate monooxygenase [Gibberella fujikuroi], encoded by P450-1 (O74292)
   enzyme: ent-7α-hydroxykaur-16-en-19-oate monooxygenase [Arabidopsis thaliana], encoded by KAO1 (At1g05160), KAO2 (At2g32440)
   enzyme: ent-7α-hydroxykaur-16-en-19-oate monooxygenase [Pisum sativum], encoded by KAO2 (Q84ZW0), KAO1 (Q84ZW1)
8. gibberellin A12-aldehyde + a reduced [NADPH-hemoprotein reductase] + oxygen => gibberellin A12 + an oxidized [NADPH-hemoprotein reductase] + H2O + H+ (EC 1.14.13.79; RXN1F-161)
   enzyme: GA12-aldehyde monooxygenase [Gibberella fujikuroi], encoded by P450-1 (O74292)
   enzyme: GA12-aldehyde monooxygenase [Arabidopsis thaliana], encoded by KAO1 (At1g05160), KAO2 (At2g32440)
   enzyme: GA12-aldehyde monooxygenase [Pisum sativum], encoded by KAO2 (Q84ZW0), KAO1 (Q84ZW1)
9. gibberellin A12 + a reduced [NADPH-hemoprotein reductase] + oxygen => gibberellin A53 + an oxidized [NADPH-hemoprotein reductase] + H2O (EC 1.14.14.-; RXN1F-143)
   enzyme: gibberellin C13 oxidase [Oryza sativa], encoded by CYP714B1 (Os07g0681300), CYP714B2
   enzyme: gibberellin C13 oxidase, gene not recorded
10. gibberellin A53 + oxygen + 2-oxoglutarate => gibberellin44 (open lactone form) + CO2 + succinate (EC 1.14.11.-; RXN1F-167)
   enzyme: (gibberellin-53), 2-oxoglutarate:oxygen oxidoreductase [Triticum aestivum], encoded by GA20ox1D (O04705)
   enzyme: (gibberellin-53), 2-oxoglutarate:oxygen oxidoreductase [Cucurbita maxima], encoded by GA20ox (Q39541), GA20ox2 (O23762)
   enzyme: (gibberellin-53), 2-oxoglutarate:oxygen oxidoreductase [Oryza sativa], encoded by SD1 (Os01g0883800)
   enzyme: (gibberellin-53), 2-oxoglutarate:oxygen oxidoreductase [Arabidopsis thaliana], encoded by GA20ox3 (At5g07200)
   enzyme: (gibberellin-53), 2-oxoglutarate:oxygen oxidoreductase [Pisum sativum], encoded by GA20ox (O04277)
11. gibberellin44 (open lactone form) + 2-oxoglutarate + oxygen => gibberellin A19 + succinate + CO2 + H2O (EC 1.14.11.12; RXN1F-168)
   enzyme: gibberellin A44 oxidase [Cucurbita maxima], encoded by GA20ox (Q39541)
   enzyme: (gibberellin-44), 2-oxoglutarate:oxygen oxidoreductase [Pisum sativum], encoded by GA20ox (O04277)
   enzyme: (gibberellin-44), 2-oxoglutarate:oxygen oxidoreductase [Cucurbita maxima], encoded by GA20ox2 (O23762)
   enzyme: (gibberellin-44), 2-oxoglutarate:oxygen oxidoreductase [Triticum aestivum], encoded by GA20ox1D (O04705)
   enzyme: (gibberellin-44), 2-oxoglutarate:oxygen oxidoreductase [Oryza sativa], encoded by SD1 (Os01g0883800)
12. gibberellin A19 + oxygen + 2-oxoglutarate => H+ + gibberellin A20 + 2 CO2 + succinate (EC 1.14.11.-; RXN1F-169)
   enzyme: (gibberellin-19), 2-oxoglutarate:oxygen oxidoreductase [Oryza sativa], encoded by SD1 (Os01g0883800)
   enzyme: (gibberellin-19), 2-oxoglutarate:oxygen oxidoreductase [Triticum aestivum], encoded by GA20ox1D (O04705)
   enzyme: (gibberellin-19), 2-oxoglutarate:oxygen oxidoreductase [Pisum sativum], encoded by GA20ox (O04277)
   enzyme: (gibberellin-19), 2-oxoglutarate:oxygen oxidoreductase [Cucurbita maxima], encoded by GA20ox2 (O23762)
13. gibberellin A20 + oxygen + a reduced unknown electron carrier => gibberellin A5 + 2 H2O + an oxidized unknown electron carrier (EC 1.14.11.-; RXN-14317)
   enzyme: GA20 2,3-desaturase [Oryza sativa], encoded by GA3ox1 (Q94IE3)
   enzyme: GA20 2,3-desaturase [Triticum aestivum], encoded by GA3ox2-1 (Q3I411)
14. gibberellin A5 + oxygen + 2-oxoglutarate => gibberellin A3 + succinate + CO2 (EC 1.14.11.-; RXN-14318)
   enzyme: GA5 3β-hydroxylase [Triticum aestivum], encoded by GA3ox2-1 (Q3I411)
   enzyme: GA5 3β-hydroxylase [Oryza sativa], encoded by GA3ox1 (Q94IE3)
15. gibberellin A5 + oxygen + 2-oxoglutarate => gibberellin A6 + succinate + CO2 (EC 1.14.11.-; RXN-14327)
   enzyme: GA5 2,3 epoxidase [Triticum aestivum], encoded by GA3ox2-1 (Q3I411)
   follows step 13
16. gibberellin A20 + 2-oxoglutarate + oxygen => gibberellin A1 + succinate + CO2 (EC 1.14.11.15; RXN1F-170)
   enzyme: (gibberellin-20),2-oxoglutarate:oxygen oxidoreductase (3β-hydroxylating) [Spinacia oleracea], encoded by GA3ox1 (Q8GSN7)
   enzyme: (gibberellin-20),2-oxoglutarate:oxygen oxidoreductase (3β-hydroxylating) [Arabidopsis thaliana], encoded by GA3ox1 (At1g15550), GA3ox2 (At1g80340)
   enzyme: gibberellin 3-oxidase [Arabidopsis thaliana], encoded by GA3ox4 (At1g80330)
   enzyme: GA20 3β-dioxygenase [Oryza sativa], encoded by GA3ox1 (Q94IE3)
   enzyme: (gibberellin-20),2-oxoglutarate:oxygen oxidoreductase (3β-hydroxylating) [Triticum aestivum], encoded by GA3ox2-1 (Q3I411)
   enzyme: (gibberellin-20),2-oxoglutarate:oxygen oxidoreductase (3β-hydroxylating) [Phaseolus coccineus], encoded by GA3ox1 (Q4A3R2)
   follows step 12
17. gibberellin A12 + 2-oxoglutarate + oxygen => gibberellin A14 + succinate + CO2 (EC 1.14.11.-; RXN-6544)
   enzyme: gibberellin A12,oxoglutarate:oxygen oxidoreductase [Cucurbita maxima], encoded by GA3ox1 (O24417)
   follows step 8
18. gibberellin A14 + oxygen + 2-oxoglutarate => gibberellin A37 + CO2 + succinate (EC 1.14.11.-; RXN-7589)
   enzyme: (gibberellin-14), 2-oxoglutarate:oxygen oxidoreductase [Arabidopsis thaliana], encoded by GA20ox1 (At4g25420)
   enzyme: (gibberellin-14), 2-oxoglutarate:oxygen oxidoreductase [Cucurbita maxima], encoded by GA20ox2 (O23762)
19. gibberellin A12 + oxygen + 2-oxoglutarate => gibberellin A15 (open lactone form) + CO2 + succinate (EC 1.14.11.-; RXN1F-162)
   enzyme: (gibberellin-12), 2-oxoglutarate:oxygen oxidoreductase [Pisum sativum], encoded by GA20ox (O04277)
   enzyme: (gibberellin-12), 2-oxoglutarate:oxygen oxidoreductase [Cucurbita maxima], encoded by GA20ox2 (O23762), GA20ox (Q39541)
   enzyme: (gibberellin-12), 2-oxoglutarate:oxygen oxidoreductase [Arabidopsis thaliana], encoded by GA20ox1 (At4g25420), GA20ox2 (At5g51810), GA20ox3 (At5g07200)
   enzyme: (gibberellin-12), 2-oxoglutarate:oxygen oxidoreductase [Triticum aestivum], encoded by GA20ox1D (O04705)
   follows step 8
20. gibberellin A15 (open lactone form) + 2-oxoglutarate + oxygen => gibberellin A37 + succinate + CO2 (EC 1.14.11.-; RXN-6522)
   enzyme: gibberellin A15,oxoglutarate:oxygen oxidoreductase [Cucurbita maxima], encoded by GA3ox1 (O24417); cofactors: Fe2+; activated by L-ascorbate
   enzyme: (gibberellin-15),2-oxoglutarate:oxygen oxidoreductase (3β-hydroxylating) [Arabidopsis thaliana], encoded by GA3ox1 (At1g15550)
21. gibberellin A37 + 2-oxoglutarate + oxygen => gibberellin A36 + succinate + CO2 + H2O (EC 1.14.20.-; RXN-7590)
   enzyme: (gibberellin-37), 2-oxoglutarate:oxygen oxidoreductase [Cucurbita maxima], encoded by GA20ox2 (O23762)
   follows step 18
22. gibberellin A15 (open lactone form) + 2-oxoglutarate + oxygen => gibberellin A24 + succinate + CO2 + H2O (EC 1.14.20.-; RXN1F-163)
   enzyme: (gibberellin-15), 2-oxoglutarate:oxygen oxidoreductase [Cucurbita maxima], encoded by GA20ox (Q39541), GA20ox2 (O23762)
   enzyme: (gibberellin-15), 2-oxoglutarate:oxygen oxidoreductase [Arabidopsis thaliana], encoded by GA20ox1 (At4g25420), GA20ox2 (At5g51810), GA20ox3 (At5g07200)
   enzyme: (gibberellin-15), 2-oxoglutarate:oxygen oxidoreductase [Triticum aestivum], encoded by GA20ox1D (O04705)
   enzyme: (gibberellin-15), 2-oxoglutarate:oxygen oxidoreductase [Pisum sativum], encoded by GA20ox (O04277)
   follows step 19
23. gibberellin A24 + 2-oxoglutarate + oxygen => gibberellin A36 + succinate + CO2 (EC 1.14.11.-; RXN-6523)
   enzyme: gibberellin A24,oxoglutarate:oxygen oxidoreductase [Cucurbita maxima], encoded by GA3ox1 (O24417)
   enzyme: (gibberellin-24),2-oxoglutarate:oxygen oxidoreductase (3β-hydroxylating) [Arabidopsis thaliana], encoded by GA3ox1 (At1g15550)
24. gibberellin A36 + oxygen + 2-oxoglutarate + NADP+ => gibberellin A4 + succinate + 2 CO2 + NADPH (EC 1.14.11.-; RXN-7591)
   enzyme: (gibberellin-36), 2-oxoglutarate:oxygen oxidoreductase [Cucurbita maxima], encoded by GA20ox2 (O23762)
   enzyme: (gibberellin-36), 2-oxoglutarate:oxygen oxidoreductase [Arabidopsis thaliana], encoded by GA20ox1 (At4g25420)
   follows step 21
25. gibberellin A19 + oxygen + 2-oxoglutarate => H+ + gibberellin A17 + succinate + CO2 (EC 1.14.11.-; RXN1F-101)
   enzyme: (gibberellin-19), 2-oxoglutarate:oxygen oxidoreductase [Cucurbita maxima], encoded by GA20ox (Q39541)
   follows step 11
26. gibberellin A24 + oxygen + 2-oxoglutarate => H+ + gibberellin A25 + CO2 + succinate (EC 1.14.11.-; RXN1F-99)
   enzyme: (gibberellin-24), 2-oxoglutarate:oxygen oxidoreductase [Cucurbita maxima], encoded by GA20ox (Q39541)
   enzyme: gibberellin-24 dioxygenase [Arabidopsis thaliana], encoded by GA20ox2 (At5g51810), GA20ox3 (At5g07200)
   follows step 22
27. gibberellin A25 + 2-oxoglutarate + oxygen => gibberellin A13 + succinate + CO2 (EC 1.14.11.-; RXN-6541)
   enzyme: gibberellin A25,oxoglutarate:oxygen oxidoreductase [Cucurbita maxima], encoded by GA3ox1 (O24417)
28. gibberellin A24 + oxygen + 2-oxoglutarate => H+ + gibberellin A9 + 2 CO2 + succinate (EC 1.14.11.-; RXN1F-164)
   enzyme: (gibberellin-24), 2-oxoglutarate:oxygen oxidoreductase [Pisum sativum], encoded by GA20ox (O04277)
   enzyme: (gibberellin-24), 2-oxoglutarate:oxygen oxidoreductase [Cucurbita maxima], encoded by GA20ox2 (O23762)
   enzyme: (gibberellin-24), 2-oxoglutarate:oxygen oxidoreductase [Triticum aestivum], encoded by GA20ox1D (O04705)
   enzyme: (gibberellin-24), 2-oxoglutarate:oxygen oxidoreductase [Arabidopsis thaliana], encoded by GA20ox3 (At5g07200), GA20ox2 (At5g51810)
   enzyme: gibberellin A24 oxidase [Arabidopsis thaliana], encoded by GA20ox1 (At4g25420)
   enzyme: gibberellin 20-oxidase [Arabidopsis thaliana], encoded by GA20ox4 (At1g60980)
   follows step 22
29. gibberellin A9 + 2-oxoglutarate + oxygen => gibberellin A4 + succinate + CO2 (EC 1.14.11.-; RXN1F-165)
   enzyme: (gibberellin-9),2-oxoglutarate:oxygen oxidoreductase (3β-hydroxylating) [Arabidopsis thaliana], encoded by GA3ox1 (At1g15550), GA3ox2 (At1g80340)
   enzyme: (gibberellin-9),2-oxoglutarate:oxygen oxidoreductase (3β-hydroxylating) [Triticum aestivum], encoded by GA3ox2-1 (Q3I411)
   enzyme: gibberellin A9,oxoglutarate:oxygen oxidoreductase [Cucurbita maxima], encoded by GA3ox1 (O24417)
   enzyme: (gibberellin-9),2-oxoglutarate:oxygen oxidoreductase (3β-hydroxylating) [Spinacia oleracea], encoded by GA3ox1 (Q8GSN7)
   enzyme: gibberellin 3-oxidase [Cucurbita maxima], encoded by GA3ox3 (Q8GT57)
   enzyme: (gibberellin-9),2-oxoglutarate:oxygen oxidoreductase (3β-hydroxylating) [Phaseolus coccineus], encoded by GA3ox1 (Q4A3R2)
   enzyme: GA9 3β-hydroxylase [Oryza sativa], encoded by GA3ox1 (Q94IE3)
30. H+ + gibberellin44 (open lactone form) + 2-oxoglutarate + oxygen => gibberellin A38 + succinate + CO2 + H2O (EC 1.14.20.-; RXN-6524)
   enzyme: GA38 3β-hydroxylase [Triticum aestivum], encoded by GA3ox2-1 (Q3I411)
   enzyme: GA38 3β-hydroxylase [Oryza sativa], encoded by GA3ox1 (Q94IE3)
   enzyme: (gibberellin-44),2-oxoglutarate:oxygen oxidoreductase (3β-hydroxylating) [Arabidopsis thaliana], encoded by GA3ox1 (At1g15550)
   follows step 10

Genes (27): CPS1, CPS/KS, AN2, Cyc2, CPS, TPS1, KS1, KSB, CYP503, CYP701A10, P450-1, KAO1, KAO2, CYP714B1, CYP714B2, GA20ox1D, GA20ox, SD1, GA20ox3, GA20ox2, GA3ox1, GA3ox2-1, GA3ox2, GA3ox4, GA20ox1, GA20ox4, GA3ox3
